RHEA:58368: (2E,6Z)-nona-2,6-dien-1-ol + NADP(+) = (2E,6Z)-nona-2,6-dienal + NADPH + H(+)

Left side:
- (2E,6Z)-nona-2,6-dien-1-ol: CHEBI:142615; formula C9H16O, charge 0; SMILES CC/C=C\CC/C=C/CO
- NADP(+) [NADP(3−)]: CHEBI:58349; formula C21H25N7O17P3, charge -3; SMILES NC(=O)c1ccc[n+]([C@@H]2O[C@H](COP(=O)([O-])OP(=O)([O-])OC[C@H]3O[C@@H](n4cnc5c(N)ncnc54)[C@H](OP(=O)([O-])[O-])[C@@H]3O)[C@@H](O)[C@H]2O)c1
Right side:
- (2E,6Z)-nona-2,6-dienal: CHEBI:7610; formula C9H14O, charge 0; SMILES CC/C=C\CC/C=C/C=O
- NADPH [NADPH(4−)]: CHEBI:57783; formula C21H26N7O17P3, charge -4; SMILES NC(=O)C1=CN([C@@H]2O[C@H](COP(=O)([O-])OP(=O)([O-])OC[C@H]3O[C@@H](n4cnc5c(N)ncnc54)[C@H](OP(=O)([O-])[O-])[C@@H]3O)[C@@H](O)[C@H]2O)C=CC1
- H(+) [hydron]: CHEBI:15378; formula H, charge 1; SMILES [H+]
Reaction SMILES (left to right): CC/C=C\CC/C=C/CO.NC(=O)C1=CC=C[N+]([C@@H]2O[C@H](COP(=O)([O-])OP(=O)([O-])OC[C@H]3O[C@@H](N4C=NC5=C4N=CN=C5N)[C@H](OP(=O)([O-])[O-])[C@@H]3O)[C@@H](O)[C@H]2O)=C1>>[H]C(=O)/C=C/CC/C=C\CC.NC(=O)C1=CN([C@@H]2O[C@H](COP(=O)([O-])OP(=O)([O-])OC[C@H]3O[C@@H](N4C=NC5=C4N=CN=C5N)[C@H](OP(=O)([O-])[O-])[C@@H]3O)[C@@H](O)[C@H]2O)C=CC1.[H+]
Status: approved, chemically balanced.
Gene Ontology function: GO:0008106 alcohol dehydrogenase (NADP+) activity
Specific form of: a medium-chain primary fatty alcohol + NADP(+) = a medium-chain fatty aldehyde + NADPH + H(+) (RHEA:58364)

Enzymes curated in Swiss-Prot (1 proteins, 1 organisms):
- Mus musculus (Mouse): Rdh11, Retinol dehydrogenase 11 (Q9QYF1; experimental; PMID:12807874)

Literature: PMID:12807874
